Pathway figure: Resistance to BRAFV600 mutation inhibition driven by MAPK reactivation in melanoma
Paper: Trying for a BRAF slam-dunk. Antoni Ribas, et al. Cancer Discov. ;10(5):640-642. PMC7363198, F1
Text mining of the figure suggests these Homo sapiens genes: MAPK14, MAPK3, MAPK8, MAPK11, MAPK13, MAPK12, MAPK1, MAPK9, MAPK10, MAP2K1, MAP2K2, BRAF, ARAF, RAF1, HRAS, KRAS, NRAS

Caption: Alterations in genes (red symbols) thought to contribute to acquired resistance by turning the MAPK pathway back-on after prolonged selection with BRAF inhibitors. These alterations include transcriptional upregulation of multiple receptor tyrosine kinases, transcriptional/mutational upregulation of KRAS or NRAS, BRAFV600 mutant amplification or alternative splicing, and MEK1/2 mutations that result in so-called RAF-regulated MEK mutants. These genomic or non-genomic alterations converge on and augment two protein/protein interactions (shown as double-headed green arrows): “back-to-back” BRAF/BRAF (BRAF/CRAF) or “face-to-face” BRAF/MEK (CRAF/MEK) interactions. Adaptive resistance occurs early during the course of treatment and can result from relief of negative feedback, resulting in rebound levels of signals, including RTK-mediated RAS/RAF activation. The RTK implicated in adaptive vemurafenib resistance in colon cancer is thought to be EGFR, although multiple receptor tyrosine kinases can be upregulated simultaneously and redundantly activate the MAPK and/or PI3K-AKT pathways.
